Growth Hormone Signaling Pathway
Source: PathBank, through Pathway Commons. Organism: Homo sapiens.
Genes (36): CACNA1A, CACNA1C, CACNA1G, CACNA1H, CACNA2D2, CACNB1, CHRNA4, CHRNB2, GH1, GHR, GRB2, GRIN1, GRIN2A, GRIN3A, HRAS, INS, INSR, IRS1, JAK2, KCNQ2, KCNQ3, KCNQ4, KCNQ5, MAP2K1, MAPK1, MAPK3, ORAI1, PRKCA, PTPN6, RAF1, RPS6KA1, SHC1, SOCS1, SOS1, STAT5A, STAT5B
Small molecules (1): calcium(2+)
The pairs below are inferred automatically from reactions and complexes. Any citations are for those, not for the pair itself.

Relations between its molecules:
Each of CACNA1A, CACNB1, CHRNA4, CHRNB2, GRIN1, GRIN2A, ORAI1 controls transport of the chemical calcium(2+) [PMID 1309948, 2457808, 2844759, 5961668, 6218823, 8107964 and 49 more].
Each of CACNA1C, CACNA2D2 controls transport of the chemical calcium(2+) [PMID 1309948, 2457808, 2844759, 5961668, 6218823, 7641683 and 63 more].
Each of CACNA1G, CACNA1H, GRIN3A, KCNQ2, KCNQ3, KCNQ4, KCNQ5 controls transport of the chemical calcium(2+).
Found in complexes with one another: MAPK1, MAPK3 [PMID 17392272, 20501673, 24706358].
GH1 interacts with GHR [PMID 1549776, 1948064, 7862673, 8943276, 9353194, 9571026 and 4 more].
GHR interacts with JAK2 [PMID 7540178, 8063815, 10502458, 21347402, 24280222].
GRB2 interacts with SHC1 [PMID 7505797, 7514169, 7515480, 7516467, 7524086, 7529871 and 115 more]; SOS1 [PMID 7510700, 7514169, 7516467, 7527391, 7559490, 7628388 and 64 more].
HRAS interacts with RAF1 [PMID 7523381, 7862125, 7969158, 8332187, 8332195, 8530446 and 49 more]; SOS1 [PMID 9447984, 9690470, 11560935, 12628188, 15507210, 17084389 and 5 more].
INS interacts with INSR [PMID 2550426, 11278498, 12446583, 23302862, 29512653].
IRS1 interacts with JAK2 [PMID 9492017, 11208867, 12674509, 12960006, 15316008, 17565041].
JAK2 interacts with PTPN6 [PMID 8943354, 10772872]; SOCS1 [PMID 9202126, 9344848, 10064597, 10421843, 10455112, 10630404 and 12 more]; STAT5A [PMID 7925280, 9047382, 9575217, 10770492, 34197875]; STAT5B [PMID 9047382, 9575217, 10770492, 12538627, 12674509, 16306356 and 1 more].
MAP2K1 interacts with MAPK1 [PMID 8670897, 10409742, 10757792, 11134045, 11226259, 11266467 and 14 more]; MAPK3 [PMID 8226933, 8626767, 9006895, 9733512, 10748187, 11134045 and 4 more]; RAF1 [PMID 1326789, 7527398, 8413257, 8621729, 9311917, 9677429 and 28 more].
MAPK1 interacts with RPS6KA1 [PMID 9915826, 10922375, 12594221, 12832467, 16039586, 23455922 and 7 more].
MAPK3 interacts with RPS6KA1 [PMID 12832467, 31980649, 32707033].
PRKCA interacts with STAT5A, STAT5B.